Disease: Lateral meningocele syndrome
KEGG disease H01893
Also called: Lehman syndrome
Category: Congenital malformation

Lateral meningocele syndrome (LMS), also known as Lehman syndrome, is a rare hereditary connective tissue disorder characterized by pan-spinal meningoceles, specific facial dysmorphism, skeletal and soft tissue abnormalities, and hypotonia and/or muscle weakness. The characteristic lateral meningoceles represent the severe end of the dural ectasia spectrum and are typically most severe in the lower spine. Facial features of LMS include hypertelorism and telecanthus, high arched eyebrows, ptosis, midfacial hypoplasia, micrognathia, high and narrow palate, low-set ears, and a hypotonic appearance. Hyperextensibility, hernias and scoliosis reflect a connective tissue abnormality, and aortic dilation, a high-pitched nasal voice, wormian bones, and osteolysis may be present. NOTCH3 gain of function mediated via loss of the PEST degradation domain is associated with LMS.

## Genes
- NOTCH3 (notch receptor 3)

## Pathways
- Notch signaling pathway (hsa04330)

## Networks
- NOTCH signaling (nt06511)

## Classification
- Human diseases in ICD-11 classification > 20 Developmental anomalies > Structural developmental anomalies primarily affecting one body system > Structural developmental anomalies of the nervous system > LA07  Structural developmental anomalies of the neurenteric canal, spinal cord or vertebral column
- Pathway-based classification of diseases > Signal transduction > nt06511  NOTCH signaling

## Cross-references
- ICD-11: LA07.Y
- MeSH: C537878
- OMIM: 130720

## References
- Lehman RA et al. Familial osteosclerosis with abnormalities of the nervous system and meninges. J Pediatr 90:49-54 (1977) PMID:830893
- Castori M et al. Late diagnosis of lateral meningocele syndrome in a 55-year-old woman with symptoms of joint instability and chronic musculoskeletal pain. Am J Med Genet A 164A:528-34 (2014) doi:10.1002/ajmg.a.36301
- Masek J and Andersson ER. The developmental biology of genetic Notch disorders. Development 144:1743-1763 (2017) doi:10.1242/dev.148007
- Gripp KW et al. Truncating mutations in the last exon of NOTCH3 cause lateral meningocele syndrome. Am J Med Genet A 167A:271-81 (2015) doi:10.1002/ajmg.a.36863
